Relations of Homo sapiens FGGY in HumanCyc, through Pathway Commons
The pairs below are inferred automatically from reactions and complexes. Any citations are for those, not for the pair itself.

FGGY catalyses a step that precedes the step catalysed by RPE [PMID 20923965, 27909055]; RPIA [PMID 14988808, 27909055].
FGGY controls consumption of D-ribulose [PMID 27909055].
FGGY controls production of D-ribulose 5-phosphate(2-) [PMID 27909055].